ntn1b (ZFIN:ZDB-GENE-990415-168)
GO-CAM causal activity model. Organism: Danio rerio.

Annotated activities:
- ntn1b acts causally upstream of or within olfactory bulb axon guidance [PMID 22457493]
- ntn1b acts causally upstream of or within dendrite development [PMID 17182783]
- ntn1b acts causally upstream of or within central nervous system projection neuron axonogenesis [PMID 22956848]
- ntn1b acts causally upstream of or within anterior commissure morphogenesis [PMID 22956848]
- ntn1b acts causally upstream of or within regulation of axon extension [PMID 22606267]